MNXR186145: reaction in the MetaNetX namespace

Reaction: S-ubiquitinyl-UAP-E1-L-cysteine = S-ubiquitinyl-E3-independent-E2-Cys
Mass and charge balanced.

The same reaction in each source database:
- ModelSEED rxn45163: S-ubiquitinyl-UAP-E1-L-cysteine = S-ubiquitinyl-E3-independent-E2-Cys
